Lesiczka2024 - Genome-scale Metabolic Model Midichloria mitochondrii (BioModels MODEL2404170001): Biotin metabolism
Organism: Candidatus Midichloria mitochondrii
4 reactions and 3 genes.
The model assigns no subsystems; reactions are grouped by the KEGG pathway of their KEGG reaction, so a group may be only a fragment of its pathway.

- ATP + CoA + Pimelate => AMP + Pimeloyl-CoA + Diphosphate in the cytosol. 6-carboxyhexanoate-CoA ligase (EC 6.2.1.14), no gene assigned. Rhea 14781, 14782; KEGG R03209; MetaNetX MNXR96667.
- L-Alanine + H+ + Pimeloyl-CoA <=> 8-Amino-7-oxononanoate + CO2 + CoA in the cytosol. 8-amino-7-oxononanoate synthase (EC 2.3.1.47), encoded by Ir9_Mm_00130. Rhea 20712, 20713; KEGG R03210; MetaNetX MNXR95854.
- 8-Amino-7-oxononanoate + S-Adenosyl-L-methionine <=> S-Adenosyl-4-methylthio-2-oxobutanoate + 7,8-Diaminononanoate in the cytosol. Adenosylmethionine-8-amino-7-oxononanoate transaminase (EC 2.6.1.62), encoded by Ir9_Mm_00929. Rhea 16861, 16862; KEGG R03231; MetaNetX MNXR95806.
- ATP + CO2 + 7,8-Diaminononanoate => ADP + Dethiobiotin + 3 H+ + Phosphate in the cytosol. Dethiobiotin synthase (EC 6.3.3.3), encoded by Ir9_Mm_00127. Rhea 15805, 15806; KEGG R03182; MetaNetX MNXR97180.

Genes: Ir9_Mm_00929, Ir9_Mm_00130, Ir9_Mm_00127